MNXR194892: reaction in the MetaNetX namespace

Reaction: Rab1b-mantGppNHp (MNXM1137259) + LidA (MNXM1137262) = Enzyme-ligand complex (MNXM162296)
Not balanced or not checked.

The same reaction in each source database:
- SABIO-RK 15450: Rab1b-mantGppNHp + LidA = Enzyme-ligand complex
